tryptophan synthase, β subunit dimer (Tryptophan synthase beta chain, trpB, UniProt P0A879)

Organism: Escherichia coli K-12
EC: 4.2.1.20
Copies in the complex: 2

Function
Involved in catalytic activity. The beta subunit is responsible for the synthesis of L- tryptophan from indole and L-serine.

Reactions catalysed
Indole + L-Serine => Water + L-Tryptophan

Reactions it takes part in
Tryptophan synthase β chain => tryptophan synthase, β subunit dimer